Curated chemical-gene interactions, Comparative Toxicogenomics Database
Organism: Rattus norvegicus

Effects on cell and tissue processes:
- the compound results in increased L-aspartate:2-oxoglutarate aminotransferase activity, in Plasma (PMID 25959454)
- the compound results in increased micturition (PMID 25959454)

Compound: tetraethylene glycol (MeSH C000619859)
